Signalling family: Matrix glycoproteins
Organism: Homo sapiens
Source: Raredon 2019

Ligand -> receptor pairs (+ joins subunits):
1. AGRN -> MUSK
2. HSPG2 -> PTPRS
3. THBS1 -> CD36
4. THBS1 -> CD47
5. THBS1 -> SDC1
6. THBS2 -> CD47

Ligand-side genes: AGRN (Agrin); HSPG2 (Basement membrane-specific heparan sulfate proteoglycan core protein); THBS1 (Thrombospondin-1); THBS2 (Thrombospondin-2)
Receptor genes: CD36 (Platelet glycoprotein 4); CD47 (Leukocyte surface antigen CD47); MUSK (Muscle, skeletal receptor tyrosine-protein kinase); PTPRS (Receptor-type tyrosine-protein phosphatase S); SDC1 (Syndecan-1)